Relations of Homo sapiens RHBG in PhosphoSitePlus, through Pathway Commons

RHBG has its phosphorylation controlled by SRC [PMID 18635543]; SYK [PMID 18635543].